# STMN2 (stathmin 2)

Organism: Homo sapiens
Source: PhosphoSitePlus regulatory sites

Modified sites with a known effect (1):
- S50 phosphorylation: KQINKRAsGQAFELI | domain Stathmin | process: carcinogenesis, induced; cell motility, induced; cytoskeletal reorganization | PMID 23893240

Protein type: Cytoskeletal
UniProt: Q93045
